One subsystem of OptFlux repository model iCY1106, a genome-scale metabolic model of an organism that the file does not name: 1 reaction and 5 genes.

1. hexokinase, EC 2.7.1.1
   adenosine 5'-triphosphate + d-glucosamine => H+ + adenosine 5'-diphosphate + d-glucosamine 6-phosphate  (cytoplasm)
   Genes: (MA-101-420) or (MA-101-444) or (MA-101-592) or (MA-206-33) or (MA-270-202)

Subsystem: Carbohydrate Metabolism:Amino sugar and nucleotide sugar metabolism (Chitin hydrolysis)